Caption: The metabolic pathway of sanguinarine and chelerythrine. Protopine 6-hydroxylase (McP6H) and dihydrobenzophenanthridine oxidase (McDBOX) were studied in this work.
Paper: Hairy root induction and benzylisoquinoline alkaloid production in Macleaya cordata. Peng Huang, et al. Sci Rep. 2018;8:11986. PMC6086913, F1
Pathway figure: The metabolic pathway of sanguinarine and chelerythrine
